Pathway figure: Sensitization of glutamate receptor‐mediated pain behaviour via nerve growth factor‐dependent phosphorylation of transient receptor potential V1 under inflammatory conditions
Paper: Sensitization of glutamate receptor‐mediated pain behaviour via nerve growth factor‐dependent phosphorylation of transient receptor potential V1 under inflammatory conditions. Takayoshi Masuoka, et al. Br J Pharmacol. 2020 Sep;177(18):4223-4241. PMC7443478, F9
Automatic matches of the figure's words to Homo sapiens gene names (unchecked): NGF, TRPV1, AKAP5
Automatic matches of the figure's words to Mus musculus gene names (unchecked): Ngf, pk, Trpv1, Akap5

Caption: Pathways of facilitation of mGlu1/5 receptor‐mediated pain under inflammatory conditions. The increase of TrkA signalling by NGF in inflamed tissue stimulates the expression of TRPV1 channels and its scaffolding protein AKAP5, leading to an increase in AKAP5‐dependent phosphorylation of TRPV1 protein on S800. The stimulation of mGlu1/5 receptors (mGluR1/5) by glutamate and DHPG generates TRPV1‐mediated inward current via the PLC‐DAG pathway to directly excite the nociceptive neurons. The facilitation of mGlu1/5 receptor‐mediated excitation in nociceptive neurons by endogenous glutamate release exacerbates inflammatory pain
